Pathway: N-acetylmuramate degradation
Organism: Escherichia coli O6:K15:H31 (strain 536 / UPEC)

Class: Amino-sugar metabolism

Member: N-acetylmuramic acid 6-phosphate etherase, gene murQ (ECP_2450), UniProt Q0TF40, EC 4.2.1.126
  N-acetyl-D-muramate 6-phosphate + H2O = N-acetyl-D-glucosamine 6-phosphate + (R)-lactate [RHEA:26410]
  Evidence for the pathway: by sequence model
